Reverse Transcriptase Inhibitors
Homo sapiens, Comparative Toxicogenomics Database, MeSH D018894

Reverse Transcriptase Inhibitors results in decreased expression of protein:
- PRKN (PMID 31545371)

Effects on cell and tissue processes:
- Reverse Transcriptase Inhibitors results in decreased mitochondrion, in Aorta, Endothelial Cells, Cells, Cultured (PMID 31545371)
- Reverse Transcriptase Inhibitors results in increased positive regulation of cellular senescence, in Aorta, Endothelial Cells, Cells, Cultured (PMID 31545371)
